Relations of Homo sapiens STX5 in Comparative Toxicogenomics Database, through Pathway Commons
This database curates links between chemicals and genes. Its gene-to-gene pairs are inferred by rule, often only because both genes are linked to the same chemical, so the cited papers may not show a direct effect.

STX5 catalyses a step that follows the step catalysed by ATOX1 [PMID 21188142, 32278528]; ATP7A [PMID 11350187, 14985339, 15467011, 15923132, 21188142, 21336677 and 5 more]; ATP7B [PMID 16549536, 21188142, 24368744, 24522273, 32278528]; CLDN3 [PMID 21188142, 23053666]; CLDN4 [PMID 21188142, 23053666]; MTHFR [PMID 21188142, 24583748]; SCO1 [PMID 21188142, 21563821]; SCO2 [PMID 21188142, 21563821, 23345593]; SELENBP1 [PMID 21188142, 23720494]; SLC31A1 [PMID 21188142, 25594011, 32278528]; SLC31A2 [PMID 21188142, 24522273]; SMIM1 [PMID 21188142, 23720494].
STX5 is affected by 4,4'-sulfonyldiphenol [PMID 31601247]; 5-fluorouracil [PMID 16391804]; Bisphenol B [PMID 34186270]; CGP 52608 [PMID 28238834]; Delta(9)-tetrahydrocannabinol [PMID 18454173]; N(alpha)-methyl-L-tryptophan [PMID 31054353]; atrazine [PMID 22378314]; benzo[a]pyrene [PMID 27901495]; bisphenol A [PMID 31601247]; bisphenol F [PMID 34186270]; copper(II) sulfate [PMID 19549813]; cyclosporin A [PMID 20106945, 25562108]; diuron [PMID 35967413]; doxorubicin [PMID 29803840]; ethyl methanesulfonate [PMID 23649840]; hydralazine [PMID 17183730]; irinotecan [PMID 16391804]; ivermectin [PMID 32959892]; methyl methanesulfonate [PMID 23649840]; naphthoquinone [PMID 23811387]; ozone [PMID 35430440]; paracetamol [PMID 26690555]; quercetin [PMID 21632981]; sunitinib [PMID 31533062]; thapsigargin [PMID 22378314].
STX5 is affected by tunicamycin [PMID 22378314]; urethane [PMID 28818685]; valproic acid [PMID 17183730].
STX5 is in a complex with RORA.